MNXR173353: 1,4-beta-D-Glucan glucohydrolase

Reaction: alpha-D-glucose (MNXM1105027) + D-cellotetraose (MNXM1371942) = beta-cellopentaose (MNXM736140) + H2O (WATER)
Mass and charge balanced.
EC numbers: 3.2.1.74 (glucan 1,4-beta-glucosidase)

The same reaction in each source database:
- ModelSEED rxn15428 (1,4-beta-D-Glucan glucohydrolase; R03802): H2O + Cellopentaose = Cellotetraose + alpha-D-Glucose
